Pathway: pyridoxal 5'-phosphate biosynthesis
Organism: Pyrococcus abyssi (strain GE5 / Orsay)

Class: Cofactor biosynthesis

Member: Pyridoxal 5'-phosphate synthase subunit PdxS, gene pdxS (PYRAB07920), UniProt Q9V0J7, EC 4.3.3.6
  aldehydo-D-ribose 5-phosphate + D-glyceraldehyde 3-phosphate + L-glutamine = pyridoxal 5'-phosphate + L-glutamate + phosphate + 3 H2O + H(+) [RHEA:31507]
  Function: Catalyzes the formation of pyridoxal 5'-phosphate from ribose 5-phosphate (RBP), glyceraldehyde 3-phosphate (G3P) and ammonia. The ammonia is provided by the PdxT subunit. Can also use ribulose 5-phosphate and dihydroxyacetone phosphate as substrates, resulting from enzyme-catalyzed isomerization of RBP and G3P, respectively.
  Evidence for the pathway: by sequence model
Member: Pyridoxal 5'-phosphate synthase subunit PdxT, gene pdxT (PYRAB07930), UniProt Q9V0J6, EC 4.3.3.6, 3.5.1.2
  aldehydo-D-ribose 5-phosphate + D-glyceraldehyde 3-phosphate + L-glutamine = pyridoxal 5'-phosphate + L-glutamate + phosphate + 3 H2O + H(+) [RHEA:31507]
  L-glutamine + H2O = L-glutamate + NH4(+) [RHEA:15889]
  Function: Catalyzes the hydrolysis of glutamine to glutamate and ammonia as part of the biosynthesis of pyridoxal 5'-phosphate. The resulting ammonia molecule is channeled to the active site of PdxS.
  Evidence for the pathway: by sequence model
